UBAP2L (Homo sapiens): relations recorded in Comparative Toxicogenomics Database
Gene-to-gene relations here were derived automatically, often by joining two papers through a shared chemical. They need not mean that one gene acts on the other.

UBAP2L has its expression controlled by FGF2 [PMID 37664457]; INS [PMID 28628672].
UBAP2L has its state changed by AQP7 [PMID 11972053, 32406909]; AQP9 [PMID 11972053, 19341753, 32406909]; AS3MT [PMID 28537708, 32406909]; CTSL [PMID 23968587, 32406909]; GSTO1 [PMID 16930657, 32406909]; OGA; PNP [PMID 12928150, 19248796, 32406909]; SLCO1B1 [PMID 16479312, 32406909].
UBAP2L is affected by 17beta-estradiol [PMID 22574217]; 2-methylcholine [PMID 21179406]; 3-isobutyl-1-methyl-7H-xanthine [PMID 28628672]; Arsenic Trioxide [PMID 30093655]; Cuprizon [PMID 34122009]; FR900359 [PMID 37730182]; N(alpha)-methyl-L-tryptophan [PMID 31054353]; Selenium [PMID 19244175]; Vitamin E [PMID 19244175]; acrolein [PMID 32845096]; aflatoxin B1 [PMID 19770486, 22100608]; all-trans-retinoic acid [PMID 30093655]; arsenite(3-) [PMID 32406909]; benzatropine [PMID 34122009]; benzo[a]pyrene [PMID 27901495, 30157460]; benzo[e]pyrene [PMID 30157460]; bisphenol A [PMID 32145629, 37567409]; bisphenol F [PMID 28628672]; butanal [PMID 26079696]; cadmium atom [PMID 35301059]; caffeine [PMID 35688186]; cannabidiol [PMID 34122009]; cobalt dichloride [PMID 19320972, 19376846]; coumarin [PMID 35688186]; dexamethasone [PMID 28628672].
UBAP2L is affected by dicrotophos [PMID 28302478]; doxorubicin [PMID 29803840]; enzyme inhibitor [PMID 23301498]; ethyl methanesulfonate [PMID 23649840]; formaldehyde [PMID 23649840]; genistein [PMID 16705744]; indometacin [PMID 28628672]; ivermectin [PMID 32959892]; methapyrilene [PMID 30157460]; methyl methanesulfonate [PMID 23649840]; methylmercury chloride [PMID 28001369]; ochratoxin A [PMID 30559759]; ozone [PMID 32845096]; quercetin [PMID 35688186]; ribonucleotide; sodium arsenite [PMID 33939924]; trichostatin A [PMID 28542535]; valproic acid [PMID 23179753, 25979313, 29154799].
UBAP2L is in a complex with CAPRIN1; G3BP1.